Equation: L-alpha-D-Hep-(1->3)-L-alpha-D-Hep-(1->5)-[alpha-Kdo-(2->4)]-alpha-Kdo-(2->6)-lipid A (E. coli) + ATP = L-alpha-D-Hep-(1->3)-4-O-phospho-L-alpha-D-Hep-(1->5)-[alpha-Kdo-(2->4)]-alpha-Kdo-(2->6)-lipid A (E. coli) + ADP + H(+)
Left side:
- L-alpha-D-Hep-(1->3)-L-alpha-D-Hep-(1->5)-[alpha-Kdo-(2->4)]-alpha-Kdo-(2->6)-lipid A (E. coli) [(heptosyl)2-(KDO)2-lipid A(6−)]: CHEBI:61507; formula C124H220N2O51P2, charge -6; SMILES CCCCCCCCCCCCCC(=O)O[C@H](CCCCCCCCCCC)CC(=O)O[C@@H]1[C@@H](NC(=O)C[C@@H](CCCCCCCCCCC)OC(=O)CCCCCCCCCCC)[C@H](OC[C@H]2O[C@H](OP(=O)([O-])[O-])[C@H](NC(=O)C[C@H](O)CCCCCCCCCCC)[C@@H](OC(=O)C[C@H](O)CCCCCCCCCCC)[C@@H]2O)O[C@H](CO[C@]2(C(=O)[O-])C[C@@H](O[C@]3(C(=O)[O-])C[C@@H](O)[C@@H](O)[C@@H]([C@H](O)CO)O3)[C@@H](O[C@H]3O[C@H]([C@@H](O)CO)[C@@H](O)[C@H](O[C@H]4O[C@H]([C@@H](O)CO)[C@@H](O)[C@H](O)[C@@H]4O)[C@@H]3O)[C@@H]([C@H](O)CO)O2)[C@H]1OP(=O)([O-])[O-]
- ATP [ATP(4−)]: CHEBI:30616; formula C10H12N5O13P3, charge -4; SMILES Nc1ncnc2c1ncn2[C@@H]1O[C@H](COP(=O)([O-])OP(=O)([O-])OP(=O)([O-])[O-])[C@@H](O)[C@H]1O
Right side:
- L-alpha-D-Hep-(1->3)-4-O-phospho-L-alpha-D-Hep-(1->5)-[alpha-Kdo-(2->4)]-alpha-Kdo-(2->6)-lipid A (E. coli) [L-α-D-Hep-(1→3)-4-O-phospho-L-α-D-Hep-(1→5)-[α-Kdo-(2→4)]-α-Kdo-(2→6)-lipid A(8−)]: CHEBI:193075; formula C124H219N2O54P3, charge -8; SMILES CCCCCCCCCCCCCC(=O)O[C@H](CCCCCCCCCCC)CC(=O)O[C@@H]1[C@@H](NC(=O)C[C@@H](CCCCCCCCCCC)OC(=O)CCCCCCCCCCC)[C@H](OC[C@H]2O[C@H](OP(=O)([O-])[O-])[C@H](NC(=O)C[C@H](O)CCCCCCCCCCC)[C@@H](OC(=O)C[C@H](O)CCCCCCCCCCC)[C@@H]2O)O[C@H](CO[C@]2(C(=O)[O-])C[C@@H](O[C@]3(C(=O)[O-])C[C@@H](O)[C@@H](O)[C@@H]([C@H](O)CO)O3)[C@@H](O[C@H]3O[C@H]([C@@H](O)CO)[C@@H](OP(=O)([O-])[O-])[C@H](O[C@H]4O[C@H]([C@@H](O)CO)[C@@H](O)[C@H](O)[C@@H]4O)[C@@H]3O)[C@@H]([C@H](O)CO)O2)[C@H]1OP(=O)([O-])[O-]
- ADP [ADP(3−)]: CHEBI:456216; formula C10H12N5O10P2, charge -3; SMILES Nc1ncnc2c1ncn2[C@@H]1O[C@H](COP(=O)([O-])OP(=O)([O-])[O-])[C@@H](O)[C@H]1O
- H(+) [hydron]: CHEBI:15378; formula H, charge 1; SMILES [H+]
Reaction SMILES (left to right): [H][C@]1([C@H](O)CO)O[C@@](O[C@@H]2C[C@](OC[C@H]3O[C@@H](OC[C@H]4O[C@H](OP(=O)([O-])[O-])[C@H](NC(=O)C[C@H](O)CCCCCCCCCCC)[C@@H](OC(=O)C[C@H](O)CCCCCCCCCCC)[C@@H]4O)[C@H](NC(=O)C[C@@H](CCCCCCCCCCC)OC(=O)CCCCCCCCCCC)[C@@H](OC(=O)C[C@@H](CCCCCCCCCCC)OC(=O)CCCCCCCCCCCCC)[C@@H]3OP(=O)([O-])[O-])(C(=O)[O-])O[C@]([H])([C@H](O)CO)[C@@H]2O[C@H]2O[C@H]([C@@H](O)CO)[C@@H](O)[C@H](O[C@H]3O[C@H]([C@@H](O)CO)[C@@H](O)[C@H](O)[C@@H]3O)[C@@H]2O)(C(=O)[O-])C[C@@H](O)[C@H]1O.NC1=NC=NC2=C1N=CN2[C@@H]1O[C@H](COP(=O)([O-])OP(=O)([O-])OP(=O)([O-])[O-])[C@@H](O)[C@H]1O>>[H][C@]1([C@H](O)CO)O[C@@](O[C@@H]2C[C@](OC[C@H]3O[C@@H](OC[C@H]4O[C@H](OP(=O)([O-])[O-])[C@H](NC(=O)C[C@H](O)CCCCCCCCCCC)[C@@H](OC(=O)C[C@H](O)CCCCCCCCCCC)[C@@H]4O)[C@H](NC(=O)C[C@@H](CCCCCCCCCCC)OC(=O)CCCCCCCCCCC)[C@@H](OC(=O)C[C@@H](CCCCCCCCCCC)OC(=O)CCCCCCCCCCCCC)[C@@H]3OP(=O)([O-])[O-])(C(=O)[O-])O[C@]([H])([C@H](O)CO)[C@@H]2O[C@H]2O[C@]([H])([C@@H](O)CO)[C@@H](OP(=O)([O-])[O-])[C@H](O[C@H]3O[C@]([H])([C@@H](O)CO)[C@@H](O)[C@H](O)[C@@H]3O)[C@@H]2O)(C(=O)[O-])C[C@@H](O)[C@H]1O.NC1=NC=NC2=C1N=CN2[C@@H]1O[C@H](COP(=O)([O-])OP(=O)([O-])[O-])[C@@H](O)[C@H]1O.[H+]
Status: approved, chemically balanced.
Specific form of: an L-alpha-D-Hep-(1->3)-L-alpha-D-Hep-(1->5)-[alpha-Kdo-(2->4)]-alpha-Kdo-(2->6)-lipid A + ATP = an L-alpha-D-Hep-(1->3)-4-O-phospho-L-alpha-D-Hep-(1->5)-[alpha-Kdo-(2->4)]-alpha-Kdo-(2->6)-lipid A + ADP + H(+) (RHEA:74087)

Enzymes curated in Swiss-Prot (2 proteins, 2 organisms):
- Escherichia coli: waaP (Q9R9D6; experimental; PMID:11069912, PMID:9756860)
- Escherichia coli (strain K12): waaP (P25741; by similarity)

Literature: PMID:11069912, PMID:11741974, PMID:30237436

Enzyme classification: EC 2.7.1.235, lipopolysaccharide core heptose(I) kinase
Cross-references: EcoCyc RXN-22461; MetaCyc RXN-22461
Rhea entry RHEA:74091.
